Reaction: UDP-N-acetylmuramoyl-L-alanine:D-glutamate ligase (ADP-forming)
KEGG reaction R02783

[Equation]
ATP + UDP-N-acetylmuramoyl-L-alanine + D-Glutamate <=> ADP + Orthophosphate + UDP-N-acetylmuramoyl-L-alanyl-D-glutamate

[Compounds]
  ATP (C00002, C10H16N5O13P3)
  ADP (C00008, C10H15N5O10P2)
  Orthophosphate (C00009, H3PO4)
  D-Glutamate (C00217, C5H9NO4)
  UDP-N-acetylmuramoyl-L-alanyl-D-glutamate (C00692, C28H43N5O23P2)
  UDP-N-acetylmuramoyl-L-alanine (C01212, C23H36N4O20P2)

[Substrate-product pairs]
  ATP / ADP (RC00002)
  D-Glutamate / UDP-N-acetylmuramoyl-L-alanyl-D-glutamate (RC00064)
  UDP-N-acetylmuramoyl-L-alanyl-D-glutamate / UDP-N-acetylmuramoyl-L-alanine (RC00141)

[Pathways]
  D-Amino acid metabolism (map00470)
  Peptidoglycan biosynthesis (map00550)
  Metabolic pathways (map01100)

[Enzymes]
  UDP-N-acetylmuramoyl-L-alanine---D-glutamate ligase (EC 6.3.2.9)

[Orthologs]
  UDP-N-acetylmuramoylalanine--D-glutamate ligase (murD, K01925): E. coli murD

[Cross-references]
  RHEA: 16432
